MNXR188846: sirohydrochlorin ferrochetalase

Reaction: siroheme (MNXM1104857) = Fe(2+) (MNXM1370983) + Sirohydrochlorin 2 (MNXM7770)
Not balanced or not checked.

The same reaction in each source database:
- BiGG SHCHF2: 2 H+ + Siroheme C42H36FeN4O16 = Fe2+ mitochondria + Sirohydrochlorin 2
- ModelSEED rxn10623 (sirohydrochlorin ferrochetalase; SHCHF2): Fe+2 + sirohydrochlorin 2 = 2 H+ + Siroheme
